# C8x-C8y:*-O5x:N4y+N5x-N4y+N4x; N5x-N4x:*-*:C8x+C8y-C8y+C8y
KEGG reaction class RC02017 (atom-type changes at the reaction centre, the different atoms and the matched atoms)

[Substrate-product pairs]
- Theobromine / 3,7-Dimethyluric acid
- Caffeine / 1,3,7-Trimethyluric acid
- 1,7-Dimethylxanthine / 1,7-Dimethyluric acid
- 7-Methylxanthine / 7-Methyluric acid

[Reactions]
- 1,7-Dimethylxanthine <=> 1,7-Dimethyluric acid (R07945)
- 1,7-Dimethylxanthine + Oxygen + H2O <=> 1,7-Dimethyluric acid + Hydrogen peroxide (R07977)
- Theobromine + H2O + Oxygen <=> 3,7-Dimethyluric acid + Hydrogen peroxide (R07978)
- 7-Methylxanthine + Oxygen + H2O <=> 7-Methyluric acid + Hydrogen peroxide (R07979)
- Caffeine + Ubiquinone + H2O <=> 1,3,7-Trimethyluric acid + Ubiquinol (R07980)

[Pathways]
- Caffeine metabolism (rn00232)
- Metabolic pathways (rn01100)
- Biosynthesis of secondary metabolites (rn01110)
- Microbial metabolism in diverse environments (rn01120)

[Orthologs]
- xanthine dehydrogenase/oxidase [EC:1.17.1.4 1.17.3.2] (K00106)
- cytochrome P450 family 1 subfamily A2 [EC:1.14.14.1] (K07409)
- cytochrome P450 family 2 subfamily A6 [EC:1.14.14.-] (K17683)
- caffeine dehydrogenase subunit alpha [EC:1.17.5.2] (K21673)
- caffeine dehydrogenase subunit beta [EC:1.17.5.2] (K21674)
- caffeine dehydrogenase subunit gamma [EC:1.17.5.2] (K21675)
